Organism: Homo sapiens

Regulation collected from pathway and interaction resources:
Binding partners, no direction known: CCNDBP1 [HuRI, IntAct; PMID 25416956, 31515488, 32296183]; MDFI [HPRD, HuRI, IntAct, SPIKE; PMID 16189514, 19447967, 32296183, 17145710]; RALBP1 [HuRI, IntAct; PMID 25416956, 32296183]

Intercellular roles and location: intracellular

Target: ZNF707
Identifier: Q96C28
Protein name: Zinc finger protein 707